Modulating immune function and controlling inflammation
Neuro-immune interactions via the cholinergic anti-inflammatory pathway. Margot Gallowitsch-Puerta, et al. Life Sci. ;80(24-25):2325-2329. PMC2921074, F1

Cholinergic mechanisms of modulating immune function and controlling inflammation (proposed mechanisms). Efferent vagus nerve cholinergic signaling inhibits TNF and other pro-inflammatory cytokine levels through α7nAChR-mediated mechanisms. Experimental evidence indicates that activation of α7nAChR on immune cells by nicotine can prevent NF-κB nuclear translocation. α7nAChR-mediated activation of the JAK2/STAT3 pathway has also been demonstrated in response to nicotine. These signaling pathways play a central role in transmitting vagal or nicotine-induced cholinergic anti-inflammatory signaling leading to inhibition of immune cell activation and suppression of TNF, HMGB1, macrophage inflammatory protein-2 (MIP-2) and IL-6 synthesis. Brain muscarinic acetylcholine receptor (mAChR) signaling mechanisms also modulate vagal immunoregulatory and anti-inflammatory output (See text for details).

Possible Homo sapiens genes, matched automatically to the figure's text: JAK2, STAT3, TNF, HMGB1
